A KEGG ortholog group

[Functional classification]
  KEGG Orthology (KO) > Brite Hierarchies > Protein families: genetic information processing > Ubiquitin system
  Ubiquitin system > Ubiquitin ligases (E3) > Multi subunit type E3 > Multi subunit type E3 associated proteins

Name of this ortholog: COMM domain containing 2
KEGG ortholog K22558
Symbol: COMMD2

[Genes in model organisms]
  Homo sapiens (human): COMMD2
  Mus musculus (house mouse): Commd2
  Drosophila melanogaster (fruit fly): CG7168
  Rattus norvegicus (rat): Commd2
  Danio rerio (zebrafish): commd2

[References]
  Burstein E et al. COMMD proteins, a novel family of structural and functional homologs of MURR1. J Biol Chem 280:22222-32 (2005) doi:10.1074/jbc.M501928200
